Organism: Homo sapiens

Regulation collected from pathway and interaction resources:
1. ROBO1 (Roundabout homolog 1) inhibits [this gene product] [DIP, HINT, HPRD, Lit-BM-17, Wang; PMID 17848514, 10102268]
2. AR (Androgen receptor) regulates transcription of [this gene product] [HTRIdb; PMID 20610535]
3. ARX (Homeobox protein ARX) represses transcription of [this gene product] [ExTRI, NTNU.Curated; PMID 22355284]
4. E2F4 (Transcription factor E2F4) regulates transcription of [this gene product] [HTRIdb; PMID 17531812]
5. GATA3 (Trans-acting T-cell-specific transcription factor GATA-3) induces transcription of [this gene product] [DoRothEA-A, HTRI, HTRIdb, PAZAR, DoRothEA confidence A; PMID 19559773]
6. GLI1 (Transcription activator GLI1) represses transcription of [this gene product] [ARACNe-GTEx, TFactS, DoRothEA confidence A; PMID 18924150]
7. HDAC5 (Histone deacetylase 5) represses transcription of [this gene product] [TRRUST; PMID 19351956]
8. TET1 (Methylcytosine dioxygenase TET1) induces transcription of [this gene product] [SIGNOR; PMID 27708339]
9. hsa-miR-382-3p targets the mRNA of [this gene product] [miRTarBase; PMID 36894950]
10. hsa-miR-423-5p targets the mRNA of [this gene product] [miRTarBase; PMID 38902704]
11. Binding partners, no direction known: [this gene product] [HINT, HPRD, Lit-BM-17; PMID 17704564, 17848514, 19498462, 10102268]

Intercellular roles and location: ecm, extracellular, intracellular, ligand, secreted
SIGNOR pathways: Axon guidance

Target: SLIT2
Identifier: O94813
Protein name: Slit homolog 2 protein